Type: protein
Organism: Homo sapiens

Curated causal relations that act on it:
YAP/TAZ (protein family) down-regulates the activity of [this protein] by binding.
  Evidence (PMID 26045258; Homo sapiens): In addition, nuclear YAP has also been found to regulate miRNA processing. Nuclear YAP/TAZ bind and sequester DEAD box helicase 17 ([this protein]) (also known as p72) to repress its association with Microprocessor, a complex that regulates miRNA processing (Figure 3B).

Regulated entity: DDX17
Identifier: Q92841
Protein name: Probable ATP-dependent RNA helicase DDX17